# HrcA regulon

Organism: Bordetella petrii DSM 12804
Source: RegPrecise 3
Regulator type: Transcription factor
Regulation mode: repressor
Size: 3 genes in 2 operons
Method: comparative genomics reconstruction; positions are relative to the first gene's start codon

Regulated operons:
Operon rpoH
  Site: TTAGCACTCGCACATAGAGAGTGCTAA at -72 (score 7.1)
  rpoH (Bpet0159): Heat shock response RNA polymerase sigma factor RpoH (Sigma 32)
Operon groS-groL
  Site: TTAGCACTCGCTGCCGGTGAGTGCTAA at -90 (score 7.9)
  groS (Bpet3931): Heat shock protein 60 family co-chaperone GroES
  groL (Bpet3932): Heat shock protein 60 family chaperone GroEL

Biological process: Heat shock response
Effector: Heat shock
Regulator family: HrcA
Regulator locus tag: Bpet1552
Regulog: HrcA - Alcaligenaceae
